EC 3.1.6.8: cerebroside-sulfatase

Other names: arylsulfatase A
Class: Hydrolases (EC 3.-.-.-) > Acting on ester bonds (EC 3.1.-.-) > Sulfuric ester hydrolases (EC 3.1.6.-)
Reaction catalysed:
- an N-acyl-1-beta-D-(3-O-sulfo)-galactosyl-sphing-4-enine + H2O = a beta-D-galactosyl-(1<->1')-N-acylsphing-4-enine + sulfate + H(+)
Rhea reactions: an N-acyl-1-beta-D-(3-O-sulfo)-galactosyl-sphing-4-enine + H2O = a beta-D-galactosyl-(1<->1')-N-acylsphing-4-enine + sulfate + H(+) (RHEA:21300)
Comments:
- Hydrolyzes galactose-3-sulfate residues in a number of lipids.
- Also hydrolyzes ascorbate 2-sulfate and many phenol sulfates.
Cofactors recorded on its proteins: Ca(2+) (3)

Swiss-Prot proteins (3 in 3 organisms):
- Bos taurus (Bovine): ARSA (Q08DD1)
- Homo sapiens (Human): ARSA (P15289)
- Mus musculus (Mouse): Arsa (P50428)
